SynGO synapse annotation of Mpp2
Organism: Mus musculus
Type: Gene Ontology causal activity model
Rationale: MPP2 is a synaptic MAGUK protein that localizes to the postsynaptic density of dendritic spines on CA1 pyramidal neurons. Fig. 1: "MPP2 interacts with SK2." Two different MPP2 antibodies (MPP2a, MPP2b were used for affinity-purification (AP) of MPP2 from membrane fractions isolated from adult rat brain tissue. Quantitative mass spectrometry found both antibodies purified MPP2 co-purified SK2 as well as SK3 (Fig. 1C, Supplementary file 1). Fig. 2: "MPP2 interacts with the N-terminal domain of SK2-L." This domain is required for synaptic localization of SK2-channels. C8-MPP2 specifically co-precipitated with both SK2 isoforms (SK2-L, SK2-S, HEK cells, Fig. 2A). GST pull-down experiments showed only the SH3-HOOK-GK domain from MPP2, but not SAP97 or CaCNB4, specifically pulled-down the N-terminal domain of SK2-L. Fig. 4: "MPP2 is required for synaptic SK2-containing channel function." Synaptically evoked EPSPs in control CA1 pyramidal neurons were potentiated by apamin, a SK channel blocker. EPSPs measured in MPP2-knockdown neurons were not significantly affected by apamin treatment. Fig. 6: "Co-expression of sh-immune MPP2 with MPP2 shRNA rescues synaptic SK2 function." Co-expression of shRNA-resistant MPP2 in knockdown neurons recovered apapmin-mediated potentiation of EPSPs similar to control neurons demonstrating restored SK2 channel function. Fig. 7: MPP2-knockdown selectively affected synaptic SK2-containing channel function. SK2-containing channels expressed in the dendrites that are activated by somatic voltage steps were unaffected. Fig. 8: "Loss of MPP2 reduces LTP." shRNA-knockdown of MPP2 reduced the expression of TBP-induced LTP by ~30% in CA1 neurons. This is slightly more than the component of LTP attributed to SK2 endocytosis in untransfected CA1 Fig. 5. Validation of MPP2-shRNA knockdown and specificity of MPP2 antibody using pre-embedding iEM was performed on hippocampal sections from MPP2 shRNA-transfected animals. MPP2 particles in spines and dendrites were significantly reduced in MPP2-knockdown neurons compared control, untransfected cells (81% and 78%, respectively).. Experimental description: Slice preparation- Hippocampal slices were prepared from 4- to 5-week-old C57BL/6J mice. Proteomic analysis of MPP2 from rat brain was performed as described previously (Schwenk et al., 2012; Schwenk et al., 2010; Bildl et al., 2012). Briefly, affinity-purifications (APs) with anti-MPP2a, anti-MPP2b, and pre-immunization immunoglobulins (IgG) were performed on RAT brain membrane fractions... MPP2 shRNAs were designed using an online algorithm (http://sirna.wi.mit.edu). Two sequences targeting the 3'UTR of mouse Mpp2 mRNA (NM_016695; 1811-1833; 3620-3642).... For rescuing MPP2 knockdown, the MPP2 shRNA plasmids (GFP) were co-transfected with a plasmid expressing the MPP2 coding sequence, ... To generate antibodies to MPP2, rabbits were immunized with synthetic peptides representing amino acids 116-145 and 480-507 of mouse MPP2 (NP_057904). In utero electroporation - Timed-pregnant mice were anesthetized...

Annotated activities:
1. structural constituent of postsynaptic density, enabled by Mpp2 [PMID 26880549]
   occurs in: Schaffer collateral - CA1 synapse [PMID 26880549]

Gene products: Mpp2